CBLN3 (Homo sapiens): relations recorded in Comparative Toxicogenomics Database

CBLN3 is affected by 17beta-estradiol [PMID 31614463]; N(alpha)-methyl-L-tryptophan [PMID 31054353]; aflatoxin B1 [PMID 27153756]; bisphenol A [PMID 25181051, 27685785, 34947998]; butanal [PMID 26079696]; dicrotophos [PMID 28302478]; folic acid [PMID 21867686]; lead(0) [PMID 19921347]; paracetamol [PMID 29067470]; sunitinib [PMID 31533062].